An enzyme class
Reactions measured:
- Geranyl diphosphate <-> Diphosphate + (+)-Limonene
- Neryl diphosphate <-> Diphosphate + (+)-Limonene
- 2-Fluorogeranyl diphosphate <-> Unknown + Diphosphate
- 2-Fluoroneryl diphosphate <-> Unknown + Diphosphate

EC 4.2.3.20, (R)-limonene synthase (SABIO-RK enzyme)
Other names: geranyl-diphosphate diphosphate-lyase [cyclizing, (R)-limonene-forming]; (+)-limonene synthase; geranyldiphosphate diphosphate lyase [(+)-(R)-limonene-forming]; geranyl-diphosphate diphosphate-lyase [cyclizing, (+)-(4R)-limonene-forming]
Class: Lyases > Carbon-oxygen lyases > Acting on phosphates